CellML model, repository ModelEngineering/ExplorerSB: G-Protein Specificity In Synaptic Signalling

This CellML model was written by the original model author and is known to be completely correct.
ValidateCellML confirms this model as valid CellML with consistent units
A model of Ca2+ dynamics in mouse ventricular myocytes from the C57BL/6 strain has been developed, based on experimental data at the same temperature and under consistent experimental conditions and protocols.
Parameterisation of the NCX, SERCA and LCC formulations were done sequentially. The model of NCX, based on the Luo and Rudy 1994 formulation, was first fitted from the decay of the caffeine-induced [Ca2+]i transient, which allowed us to infer the flux through SERCA from the decay of the field-stimulated [Ca2+]i transient. Frequency-dependence of the flux through SERCA was accounted for using Hund and Rudy 2002 formulation of Ca2+/calmodulin kinase II regulatory pathway, with parameters fitted to experimentally measured SERCA flux at 0.5, 1 and 3Hz pacing frequencies. The L-type Ca2+ channel model, with slight modifications to the Hinch 2004 formulation, was fitted to data from voltage-clamp experiments. All these component models were then incorporated into the whole-cell AP model of Bondarenko et al., with parameters of RyR adjusted to match the experimentally observed time-to-peak of the [Ca2+]i transient at 3Hz, and parameters for the background Ca2+ current and PMCA adjusted to match experimentally observed diastolic [Ca2+]i levels.
Caffeine - Caffeine-induced Ca2+ transients from 18 individual myocytes
Each file contains the time course of caffeine-induced Ca2+ transients from a myocyte. The traces were exported from IonOptix for the duration of the caffeine application.
Related parameter: Kncx
Fitting process: 1. The decay of individual transients were aligned and averaged. 2. The rate of decay of the average transient, after taking into account of intracellular buffering, was used to calculate Jncx. Jncx was then used to fit Kncx in the Luo and Rudy 1994 model.
3Hz - Field-stimulated Ca2+ transients at 3Hz from 19 individual myocytes
Each file contains the time course of a Ca2+ transient, field stimulated at 3Hz, from a myocyte. The time course was exported from IonOptix for a duration of 1s starting from the first stimulus.
Related parameter: Km, serca, Vserca at 3Hz
Fitting process: 1. The individual transients were averaged. The decay of the average transient, from 70ms after-peak until the end of the period was analysed. 2. Jncx was inferred from previously fitted NCX model, and the difference between the total Ca2+ flux and Jncx was taken as the net SR Ca2+ uptake Jup. 3 A small SR leak (0.0082+ through SERCA Jserca = Jup+ Jleak 4. Jserca was used to fit the Km,serca and Vserca at 3Hz.
1Hz - Field-stimulated Ca2+ transients at 1Hz from 7 individual myocytes
Each file contains the time course of a Ca2+ transient, field stimulated at 1Hz, from a myocyte.
Related parameter: Estimated Vserca at 1Hz
1. The derivation of Jserca at 1Hz is similar to above. 2. Jserca was used to constrain Vserca at 1Hz
0.5Hz - Field-stimulated Ca2+ transients at 0.5Hz from 7 individual myocytes
Each file contains the time course of a Ca2+ transient, field stimulated at 0.5Hz, from a myocyte
Related parameter: Estimated Vserca at 0.5Hz
1. The derivation of Jserca at 0.5Hz is similar to above. 2. Jserca was used to constrain Vserca at 0.5Hz
Ica - Time courses of transmembrane currents from 5 individual myocytes.
Each file contains the time course of experimentally measured L-type Ca2+ current from one myocyte, measured in nA.
PCaL,
Fitting process: 1. The time course of transmembrane currents individual myocytes were averaged for each test potential between -20 and 20mV (-20, -10, 0, 10, 20mV). 2. Averaged currents were converted into current densities by division by cell membrane capacitance (138.66pF). 3. Simulated sum of late K+ currents, from the Bondarenko et al 2004 formulation, for test potentials -20, -10, 0, 10, 20mV were subtracted from the decay phase of each current. 4. The decay of the current at each test potential, after correcting for late K+ currents, was fitted to a single exponential function, giving a time constant of decay tau value. 5. The IV relation and tau values at each test potential were used to fit the model of LCC.
Ica/IV.xls - Experimentally measured current-voltage relation for the L-type Ca2+ current
Average current-voltage curve.
Related parameter: PCaL,
Fitting process: as for Ica

Component membrane
  values: V = -85.64 millivolt, Cm = 1 microF per cm2, Vmyo = 2.2e-05 microlitre, VJSR = 1.022e-07 microlitre, VNSR = 1.786e-06 microlitre, Vss = 1.264e-09 microlitre, Acap = 0.00013866 cm2, Ko = 5400 micromolar, Nao = 134000 micromolar, Cao = 1400 micromolar, R = 8.314 joule per mole kelvin, T = 308 kelvin, F = 96.5 coulomb per millimole, stim_offset = 100 millisecond, stim_period = 333.333 millisecond, stim_duration = 3 millisecond, stim_amplitude = -15 picoA per picoF
  past = floor(time / stim_period) * stim_period
  i_Stim = {stim_amplitude if time - past >= stim_offset and time - past <= stim_offset + stim_duration; otherwise 0}
  d(V)/dtime = -(i_CaL + i_pCa + i_NaCa + i_Cab + i_Na + i_Nab + i_NaK + i_Kto_f + i_Kto_s + i_K1 + i_Ks + i_Kur + i_Kss + i_Kr + i_ClCa + i_Stim)
Component calcium_concentration
  values: Cai = 0.104059 micromolar, Cass = 0.104378 micromolar, CaJSR = 730.059 micromolar, CaNSR = 841.106 micromolar, Bmax = 109 micromolar, CSQN_tot = 15000 micromolar, Kd = 0.6 micromolar, Km_CSQN = 800 micromolar
  d(Cai)/dtime = Bi * (J_leak + J_xfer - (i_Cab + i_pCa - 2 * i_NaCa) * Acap * Cm / (2 * Vmyo * F) - J_serca)
  d(Cass)/dtime = Bss * (J_rel * VJSR / Vss - (J_xfer * Vmyo / Vss + i_CaL * Acap * Cm / (2 * Vss * F)))
  d(CaJSR)/dtime = BJSR * (J_tr - J_rel)
  d(CaNSR)/dtime = (J_serca - J_leak) * Vmyo / VNSR - J_tr * VJSR / VNSR
  Bi = (1 + Bmax * Kd / (Kd + Cai)^2)^(-1)
  Bss = (1 + Bmax * Kd / (Kd + Cass)^2)^(-1)
  BJSR = (1 + CSQN_tot * Km_CSQN / (Km_CSQN + CaJSR)^2)^(-1)
Component calcium_fluxes
  values: P_RyR = 2.29035e-09, v1 = 4.5 per millisecond, tau_tr = 20 millisecond, v2 = 1e-05 per millisecond, tau_xfer = 8 millisecond, CaMKt = 0.0898908, on_rate = 0.05 per millisecond, off_rate = 0.00068 per millisecond, Km_up = 0.412 micromolar, vmup_init = 0.3158 micromolar per millisecond, P_ryr_const1 = -0.09 per millisecond, P_ryr_const2 = -0.225 per millisecond
  J_rel = v1 * (P_O1 + P_O2) * (CaJSR - Cass) * P_RyR
  J_tr = (CaNSR - CaJSR) / tau_tr
  J_xfer = (Cass - Cai) / tau_xfer
  J_leak = v2 * (CaNSR - Cai)
  CaMKb = 0.05 * (1 - CaMKt) * 1 / (1 + 0.7 / Cass)
  d(CaMKt)/dtime = on_rate * CaMKb * (CaMKb + CaMKt) - off_rate * CaMKt
  CaMKa = CaMKb + CaMKt
  vmup = (3.1512 * CaMKa^2.2062 / (0.1588^2.2062 + CaMKa^2.2062) + 1) * vmup_init
  J_serca = vmup * Cai^2 / (Km_up^2 + Cai^2)
  d(P_RyR)/dtime = P_ryr_const1 * P_RyR + P_ryr_const2 * i_CaL / i_CaL_max * exp((-(V - 5)^2) / 648)
Component ryanodine_receptors
  values: P_O1 = 0.0038256, P_O2 = 1.83583e-08, P_C2 = 0.379768, k_plus_a = 0.006075 micromolar4 per millisecond, k_minus_a = 0.07125 per millisecond, k_plus_b = 0.00405 micromolar3 per millisecond, k_minus_b = 0.965 per millisecond, k_plus_c = 0.009 per millisecond, k_minus_c = 0.0008 per millisecond, m = 3, n = 4
  d(P_O1)/dtime = k_plus_a * Cass^n * P_C1 + k_minus_b * P_O2 + k_minus_c * P_C2 - (k_minus_a * P_O1 + k_plus_b * Cass^m * P_O1 + k_plus_c * P_O1)
  P_C1 = 1 - (P_C2 + P_O1 + P_O2)
  d(P_O2)/dtime = k_plus_b * Cass^m * P_O1 - k_minus_b * P_O2
  d(P_C2)/dtime = k_plus_c * P_O1 - k_minus_c * P_C2
Component L_type_calcium_current
  values: i_CaL_max = 4 picoA per picoF, P_CaL = 19.1078 per millisecond, O = 4.37332e-06, I = 0.00917198, y_gate = 0.88768, V_L = -2 millivolt, delta_V_L = 7.0671 millivolt, t_L = 1.1683 millisecond, phi_L = 1.6411, a = 0.07, b = 14, tau_L = 972.971 millisecond, K_L = 0.0964 micromolar, const5 = 6.6755 millivolt
  FVRT = F * V / (R * T)
  FVRT_Ca = 2 * FVRT
  expVL = exp((V - V_L) / delta_V_L)
  alpha_p = expVL / (t_L * (expVL + 1))
  alpha_m = phi_L / t_L
  epsilon_p = (expVL + a) / (tau_L * K_L * (expVL + 1))
  epsilon_m = b * (expVL + a) / (tau_L * (b * expVL + a))
  y_gate_inf = 1 / (1 + exp((V + 16.6577) / const5)) + 0.1 / (1 + exp((-V + 40) / 6))
  y_gate_tau = 20 + 600 / (1 + exp((V + 30) / 9.6))
  C = 1 - O - I
  d(O)/dtime = alpha_p * C - alpha_m * O
  d(I)/dtime = epsilon_p * Cass * C - epsilon_m * I
  d(y_gate)/dtime = (y_gate_inf - y_gate) / y_gate_tau
  i_CaL = {(-P_CaL) * 2 * Vss * F / (Acap * Cm) * O * y_gate * FVRT_Ca / (1 - exp(-FVRT_Ca)) * (Cao * exp(-FVRT_Ca) - Cass) if abs(FVRT_Ca) > 1e-05; otherwise (-P_CaL) * 2 * Vss * F / (Acap * Cm) * O * y_gate * 1e-05 / (1 - exp(-1e-05)) * (Cao * exp(-1e-05) - Cass)}
Component calcium_pump_current
  values: i_pCa_max = 0.9 picoA per picoF, Km_pCa = 0.4 micromolar
  i_pCa = i_pCa_max * Cai^2 / (Km_pCa^2 + Cai^2)
  J_pCa = (-i_pCa) * Acap * Cm / (2 * Vmyo * F)
Component sodium_calcium_exchange_current
  values: k_NaCa = 772.899 picoA per picoF, K_mNa = 86500 micromolar, K_mCa = 1380 micromolar, k_sat = 0.1, eta = 0.35
  i_NaCa = k_NaCa * 1 / (K_mNa^3 + Nao^3) * 1 / (K_mCa + Cao) * 1 / (1 + k_sat * exp((eta - 1) * V * F / (R * T))) * (exp(eta * V * F / (R * T)) * Nai^3 * Cao - exp((eta - 1) * V * F / (R * T)) * Nao^3 * Cai)
  J_ncx = i_NaCa * Acap * Cm / (Vmyo * F)
Component calcium_background_current
  values: g_Cab = 0.00088 milliS per microF
  i_Cab = g_Cab * (V - E_CaN)
  E_CaN = R * T / (2 * F) * ln(Cao / Cai)
  J_Cab = (-i_Cab) * Acap * Cm / (2 * Vmyo * F)
Component sodium_concentration
  values: Nai = 16522.5 micromolar
  d(Nai)/dtime = (-(i_Na + i_Nab + 3 * i_NaK + 3 * i_NaCa)) * Acap * Cm / (Vmyo * F)
Component fast_sodium_current
  values: g_Na = 13 milliS per microF, O_Na = 2.6394e-07, C_Na1 = 0.000158103, C_Na2 = 0.017021, I1_Na = 1.79918e-05, I2_Na = 5.4603e-06, IF_Na = 5.56206e-05, IC_Na2 = 0.00598543, IC_Na3 = 0.254313
  i_Na = g_Na * O_Na * (V - E_Na)
  E_Na = R * T / F * ln((0.9 * Nao + 0.1 * Ko) / (0.9 * Nai + 0.1 * Ki))
  C_Na3 = 1 - (O_Na + C_Na1 + C_Na2 + IF_Na + I1_Na + I2_Na + IC_Na2 + IC_Na3)
  d(C_Na2)/dtime = alpha_Na11 * C_Na3 + beta_Na12 * C_Na1 + alpha_Na3 * IC_Na2 - (beta_Na11 * C_Na2 + alpha_Na12 * C_Na2 + beta_Na3 * C_Na2)
  d(C_Na1)/dtime = alpha_Na12 * C_Na2 + beta_Na13 * O_Na + alpha_Na3 * IF_Na - (beta_Na12 * C_Na1 + alpha_Na13 * C_Na1 + beta_Na3 * C_Na1)
  d(O_Na)/dtime = alpha_Na13 * C_Na1 + beta_Na2 * IF_Na - (beta_Na13 * O_Na + alpha_Na2 * O_Na)
  d(IF_Na)/dtime = alpha_Na2 * O_Na + beta_Na3 * C_Na1 + beta_Na4 * I1_Na + alpha_Na12 * IC_Na2 - (beta_Na2 * IF_Na + alpha_Na3 * IF_Na + alpha_Na4 * IF_Na + beta_Na12 * IF_Na)
  d(I1_Na)/dtime = alpha_Na4 * IF_Na + beta_Na5 * I2_Na - (beta_Na4 * I1_Na + alpha_Na5 * I1_Na)
  d(I2_Na)/dtime = alpha_Na5 * I1_Na - beta_Na5 * I2_Na
  d(IC_Na2)/dtime = alpha_Na11 * IC_Na3 + beta_Na12 * IF_Na + beta_Na3 * IC_Na2 - (beta_Na11 * IC_Na2 + alpha_Na12 * IC_Na2 + alpha_Na3 * IC_Na2)
  d(IC_Na3)/dtime = beta_Na11 * IC_Na2 + beta_Na3 * C_Na3 - (alpha_Na11 * IC_Na3 + alpha_Na3 * IC_Na3)
  alpha_Na11 = 3.802 / (0.1027 * exp((-(V + 2.5)) / 17) + 0.2 * exp((-(V + 2.5)) / 150))
  alpha_Na12 = 3.802 / (0.1027 * exp((-(V + 2.5)) / 15) + 0.23 * exp((-(V + 2.5)) / 150))
  alpha_Na13 = 3.802 / (0.1027 * exp((-(V + 2.5)) / 12) + 0.25 * exp((-(V + 2.5)) / 150))
  beta_Na11 = 0.1917 * exp((-(V + 2.5)) / 20.3)
  beta_Na12 = 0.2 * exp((-(V - 2.5)) / 20.3)
  beta_Na13 = 0.22 * exp((-(V - 7.5)) / 20.3)
  alpha_Na3 = 7e-07 * exp((-(V + 7)) / 7.7)
  beta_Na3 = 0.0084 + 2e-05 * (V + 7)
  alpha_Na2 = 1 / (0.188495 * exp((-(V + 7)) / 16.6) + 0.393956)
  beta_Na2 = alpha_Na13 * alpha_Na2 * alpha_Na3 / (beta_Na13 * beta_Na3)
  alpha_Na4 = alpha_Na2 / 1000
  beta_Na4 = alpha_Na3
  alpha_Na5 = alpha_Na2 / 95000
  beta_Na5 = alpha_Na3 / 50
Component sodium_background_current
  values: g_Nab = 0.0026 milliS per microF
  i_Nab = g_Nab * (V - E_Na)
Component potassium_concentration
  values: Ki = 141474 micromolar
  d(Ki)/dtime = (-(i_Stim + i_Kto_f + i_Kto_s + i_K1 + i_Ks + i_Kss + i_Kur + i_Kr - 2 * i_NaK)) * Acap * Cm / (Vmyo * F)
Component fast_transient_outward_K_I
  values: g_Kto_f = 0.4067 milliS per microF, ato_f = 0.00193724, ito_f = 0.999999
  i_Kto_f = g_Kto_f * ato_f^3 * ito_f * (V - E_K)
  E_K = R * T / F * ln(Ko / Ki)
  d(ato_f)/dtime = alpha_a * (1 - ato_f) - beta_a * ato_f
  d(ito_f)/dtime = alpha_i * (1 - ito_f) - beta_i * ito_f
  alpha_a = 0.18064 * exp(0.03577 * (V + 30))
  beta_a = 0.3956 * exp((-0.06237) * (V + 30))
  alpha_i = 0.000152 * exp((-(V + 13.5)) / 7) / (0.0067083 * exp((-(V + 33.5)) / 7) + 1)
  beta_i = 0.00095 * exp((V + 33.5) / 7) / (0.051335 * exp((V + 33.5) / 7) + 1)
Component slow_transient_outward_K_I
  values: g_Kto_s = 0 milliS per microF, ato_s = 0.0200057, ito_s = 0.930857
  i_Kto_s = g_Kto_s * ato_s * ito_s * (V - E_K)
  d(ato_s)/dtime = (ass - ato_s) / tau_ta_s
  d(ito_s)/dtime = (iss - ito_s) / tau_ti_s
  ass = 1 / (1 + exp((-(V + 22.5)) / 7.7))
  iss = 1 / (1 + exp((V + 45.2) / 5.7))
  tau_ta_s = 0.493 * exp((-0.0629) * V) + 2.058
  tau_ti_s = 270 + 1050 / (1 + exp((V + 45.2) / 5.7))
Component time_independent_K_I
  values: g_K1 = 0.2938 milliS per microF
  i_K1 = g_K1 * Ko / (Ko + 210) * (V - E_K) / (1 + exp(0.0896 * (V - E_K)))
Component slow_delayed_rectifier_K_I
  values: g_Ks = 0.00575 milliS per microF, nKs = 0.00220626
  i_Ks = g_Ks * nKs^2 * (V - E_K)
  d(nKs)/dtime = alpha_n * (1 - nKs) - beta_n * nKs
  alpha_n = 4.81333e-06 * (V + 26.5) / (1 - exp((-0.128) * (V + 26.5)))
  beta_n = 9.53333e-05 * exp((-0.038) * (V + 26.5))
Component ultra_rapidly_activating_delayed_rectifier_K_I
  values: g_Kur = 0.16 milliS per microF, aur = 0.0200057, iur = 0.982201
  i_Kur = g_Kur * aur * iur * (V - E_K)
  d(aur)/dtime = (ass - aur) / tau_aur
  d(iur)/dtime = (iss - iur) / tau_iur
  tau_aur = 0.493 * exp((-0.0629) * V) + 2.058
  tau_iur = 1200 - 170 / (1 + exp((V + 45.2) / 5.7))
Component non_inactivating_steady_state_K_I
  values: g_Kss = 0.05 milliS per microF, aKss = 0.888311, iKss = 1
  i_Kss = g_Kss * aKss * iKss * (V - E_K)
  d(aKss)/dtime = (ass - aKss) / tau_Kss
  d(iKss)/dtime = 0
  tau_Kss = 39.3 * exp((-0.0862) * V) + 13.17
Component rapid_delayed_rectifier_K_I
  values: g_Kr = 0.078 milliS per microF, O_K = 0.000485886, C_K1 = 0.000779914, C_K2 = 0.000530122, I_K = 7.51952e-05, kb = 0.036778 per millisecond, kf = 0.023761 per millisecond
  i_Kr = g_Kr * O_K * (V - R * T / F * ln((0.98 * Ko + 0.02 * Nao) / (0.98 * Ki + 0.02 * Nai)))
  C_K0 = 1 - (C_K1 + C_K2 + O_K + I_K)
  d(C_K2)/dtime = kf * C_K1 + beta_a1 * O_K - (kb * C_K2 + alpha_a1 * C_K2)
  d(C_K1)/dtime = alpha_a0 * C_K0 + kb * C_K2 - (beta_a0 * C_K1 + kf * C_K1)
  d(O_K)/dtime = alpha_a1 * C_K2 + beta_i * I_K - (beta_a1 * O_K + alpha_i * O_K)
  d(I_K)/dtime = alpha_i * O_K - beta_i * I_K
  alpha_a0 = 0.022348 * exp(0.01176 * V)
  beta_a0 = 0.047002 * exp((-0.0631) * V)
  alpha_a1 = 0.013733 * exp(0.038198 * V)
  beta_a1 = 6.89e-05 * exp((-0.04178) * V)
  alpha_i = 0.090821 * exp(0.023391 * (V + 5))
  beta_i = 0.006497 * exp((-0.03268) * (V + 5))
Component sodium_potassium_pump_current
  values: i_NaK_max = 1.66 picoA per picoF, Km_Nai = 21000 micromolar, Km_Ko = 1500 micromolar
  i_NaK = i_NaK_max * f_NaK * 1 / (1 + (Km_Nai / Nai)^1.5) * Ko / (Ko + Km_Ko)
  f_NaK = 1 / (1 + 0.1245 * exp((-0.1) * V * F / (R * T)) + 0.0365 * sigma * exp((-V) * F / (R * T)))
  sigma = 1 / 7 * (exp(Nao / 67300) - 1)
Component calcium_activated_chloride_current
  values: g_ClCa = 10 milliS per microF, E_Cl = -40 millivolt, Km_Cl = 10 micromolar
  i_ClCa = g_ClCa * O_ClCa * Cai / (Cai + Km_Cl) * (V - E_Cl)
  O_ClCa = 0.2 / (1 + exp((-(V - 46.7)) / 7.8))